Organism: Mus musculus

Receptors in cell-cell communication lists:
- Itga4 (Integrin alpha-4): listed by ConnectomeDB2025; inferred from the human pair; PMID 35802072
- Itga9 (Integrin alpha-9): listed by ConnectomeDB2025; inferred from the human pair; PMID 35802072
- Itgb1 (Integrin beta-1): listed by ConnectomeDB2025; inferred from the human pair; PMID 35802072
- Pear1 (Platelet endothelial aggregation receptor 1): listed by ConnectomeDB2025; inferred from the human pair; PMID 36792666
- Tek (Angiopoietin-1 receptor): listed by ConnectomeDB2025; inferred from the human pair; PMID 37097004
- Tie1 (Tyrosine-protein kinase receptor Tie-1): listed by ConnectomeDB2025; inferred from the human pair; PMID 37097004, 37338522

Ligand: Svep1
Protein name: Sushi, von Willebrand factor type A, EGF and pentraxin domain-containing protein 1